Glycerol degradation via glycerol kinase pathway in Vibrio vulnificus (strain YJ016)

Class: Polyol metabolism

Sub-pathway: sn-glycerol 3-phosphate from glycerol
Step 1 of 1: Glycerol kinase, gene glpK (VV2624), UniProt Q7MI93, EC 2.7.1.30
  glycerol + ATP = sn-glycerol 3-phosphate + ADP + H(+) [RHEA:21644]
  Regulation: Inhibited by fructose 1,6-bisphosphate (FBP).
  Function: Key enzyme in the regulation of glycerol uptake and metabolism. Catalyzes the phosphorylation of glycerol to yield sn-glycerol 3-phosphate.
  Evidence for the pathway: by sequence model

Sub-pathway: glycerone phosphate from sn-glycerol 3-phosphate (anaerobic route)
Step 1 of 1: Anaerobic glycerol-3-phosphate dehydrogenase subunit B, gene glpB (VVA0520), UniProt Q7MF00, EC 1.1.5.3
  a quinone + sn-glycerol 3-phosphate = dihydroxyacetone phosphate + a quinol [RHEA:18977]
  Cofactors: FMN
  Function: Conversion of glycerol 3-phosphate to dihydroxyacetone. Uses fumarate or nitrate as electron acceptor.
  Evidence for the pathway: by sequence model
